MNXR154397: R 3 Hydroxyacid Acyl CoA Synthetase Phenyl C100

Reaction: 3 Hydroxy 10 phenyldecanoic acid + ATP + CoA = 3 Hydroxyphenyldecanoyl CoA + diphosphate + AMP
Not balanced or not checked.
Compounds:
- 3 Hydroxy 10 phenyldecanoic acid (MNXM1092453; biggM:R_3hpdeca)
- ATP (MNXM3; chebi:30616), C10H12N5O13P3, charge -4, SMILES NC1=NC=NC2=C1N=CN2[C@@H]1O[C@H](COP(=O)([O-])OP(=O)([O-])OP(=O)([O-])[O-])[C@@H](O)[C@H]1O
- CoA (MNXM727276; chebi:57287), C21H32N7O16P3S, charge -4, SMILES CC(C)(COP(=O)([O-])OP(=O)([O-])OC[C@H]1O[C@@H](N2C=NC3=C2N=CN=C3N)[C@H](O)[C@@H]1OP(=O)([O-])[O-])[C@@H](O)C(=O)NCCC(=O)NCCS
- 3 Hydroxyphenyldecanoyl CoA (MNXM1092454; biggM:R_3hpdecacoa)
- diphosphate (MNXM11; chebi:33019), HO7P2, charge -3, SMILES [H]OP(=O)([O-])OP(=O)([O-])[O-]
- AMP (MNXM728294; chebi:456215), C10H12N5O7P, charge -2, SMILES NC1=NC=NC2=C1N=CN2[C@@H]1O[C@H](COP(=O)([O-])[O-])[C@@H](O)[C@H]1O

The same reaction in each source database:
- BiGG ACSPHACP100 (R 3 Hydroxyacid Acyl CoA Synthetase Phenyl C100): AMP C10H12N5O7P + Diphosphate + 3 Hydroxyphenyldecanoyl CoA = ATP C10H12N5O13P3 + Coenzyme A + 3 Hydroxy 10 phenyldecanoic acid
